CCN1: pathway-derived functional interactions
Reactome functional interaction network. Organism: Homo sapiens.

- CCN1 acts on and is acted on by [activation, catalysis, same complex, shared input] FAM20C.
- CCN1 is acted on by [activation] FAM20A.
- CCN1 is acted on by [expression control] BCL11A, CREB1, E2F1, ESR1, JUND, TAF7.
- CCN1 is functionally linked, without direction, to [same complex, shared input] ITGAM, ITGAV, ITGB2, ITGB3, ITGB5.